D-arabinitol metabolism in Ralstonia nicotianae (strain ATCC BAA-1114 / GMI1000) (Ralstonia solanacearum)

Class: Carbohydrate metabolism

Member: D-arabinitol 4-dehydrogenase, gene dalD (RSc2129), UniProt P58708, EC 1.1.1.11
  D-arabinitol + NAD(+) = D-xylulose + NADH + H(+) [RHEA:17921]
